Reaction: UDP-glucuronate:D-Man-alpha-(1->3)-D-Glc-beta-(1->4)-D-Glc-alpha-1-diphospho-ditrans,octacis-undecaprenol beta-1,2-glucuronyltransferase
KEGG reaction R09732

Equation
UDP-glucuronate + D-Man-alpha-(1->3)-D-Glc-beta-(1->4)-D-Glc-alpha-1-diphospho-ditrans,octacis-undecaprenol <=> UDP + D-GlcA-beta-(1->2)-D-Man-alpha-(1->3)-D-Glc-beta-(1->4)-D-Glc-alpha-1-diphospho-ditrans,octacis-undecaprenol

Compounds
  UDP (C00015, C9H14N2O12P2)
  UDP-glucuronate (C00167, C15H22N2O18P2)
  D-GlcA-beta-(1->2)-D-Man-alpha-(1->3)-D-Glc-beta-(1->4)-D-Glc-alpha-1-diphospho-ditrans,octacis-undecaprenol (C19854, C79H130O28P2)
  D-Man-alpha-(1->3)-D-Glc-beta-(1->4)-D-Glc-alpha-1-diphospho-ditrans,octacis-undecaprenol (C19855, C73H122O22P2)

Substrate-product pairs
  UDP / UDP-glucuronate (RC00005)
  D-GlcA-beta-(1->2)-D-Man-alpha-(1->3)-D-Glc-beta-(1->4)-D-Glc-alpha-1-diphospho-ditrans,octacis-undecaprenol / D-Man-alpha-(1->3)-D-Glc-beta-(1->4)-D-Glc-alpha-1-diphospho-ditrans,octacis-undecaprenol (RC00049)

Enzymes
  D-Man-alpha-(1->3)-D-Glc-beta-(1->4)-D-Glc-alpha-1-diphosphoundecaprenol 2-beta-glucuronosyltransferase (EC 2.4.1.264)

Orthologs
  2-beta-glucuronyltransferase (gumK, K13659)

Cross-references
  RHEA: 30634
